Organism: Homo sapiens
Source: CollecTRI2
Regulator class: DNA-binding transcription factor
Content: signed links from curated resources and from text mining of abstracts (ExTRI2); counts in brackets are statements of an increase or a decrease

Activated targets (9):
- BST2 (bone marrow stromal cell antigen 2): ExTRI2; PMID 36738683
- CD163 (CD163 molecule): ExTRI2; PMID 36738683
- IFIT5 (interferon induced protein with tetratricopeptide repeats 5): ExTRI2; PMID 36738683
- IFITM3 (interferon induced transmembrane protein 3): ExTRI2; PMID 36738683
- IL12RB2 (interleukin 12 receptor subunit beta 2): ExTRI2; PMID 36738683
- IL15RA (interleukin 15 receptor subunit alpha): ExTRI2; PMID 36738683
- OASL (2'-5'-oligoadenylate synthetase like): ExTRI2; PMID 36738683
- TBX21 (T-box transcription factor 21): ExTRI2; PMID 36738683
- TRIM25 (tripartite motif containing 25): ExTRI2; PMID 36738683

Regulator: ZNF770 (zinc finger protein 770)
